Pathway figure: Patients with low muscle mass have characteristic microbiome with low potential for amino acid synthesis in chronic liver disease
Paper: Patients with low muscle mass have characteristic microbiome with low potential for amino acid synthesis in chronic liver disease. Kenta Yamamoto, et al. Sci Rep. 2022;12:3674. PMC8901651, F4

Caption: Mapping of functional genes for amino acid synthesis. The genes predicted using PICRUSt2 are numbered with K numbers. Each K number related to amino acid synthesis refers to an enzyme. The ‘○’ in the pathway diagram shows the metabolite, and the ‘ → ’ indicates the metabolic enzyme. The amount of the gene for the enzyme in each patient's microbiome was compared between the two groups. The pathway with a q-value less than 0.1 is colored. Multiple blue or light blue arrows show that the N-SMI group had more enzymes associated with each amino acid synthesis compared to the L-SMI group. The pathways related to valine, leucine, and isoleucine were more abundant in the N-SMI group than the L-SMI group. Metabolic pathways are surrounded by blue squares. For better understanding, the important factors in amino acid synthesis, fructose-6-phosphate (†), pyruvate (‡), and oxaloacetic acid (§), are indicdated with a marked focus.
